Compound: 2-O-(alpha-D-Mannosyl)-D-glycerate
KEGG compound C11544
Also called: alpha-Mannosylglycerate; 2-O-(alpha-D-Mannopyranosyl)-D-glycerate

[Properties]
Formula: C9H16O9
Exact mass: 268.0794
Mol weight: 268.22

[Reactions]
2-(alpha-D-Mannosyl)-3-phosphoglycerate + H2O <=> 2-O-(alpha-D-Mannosyl)-D-glycerate + Orthophosphate (R05790, EC 3.1.3.70)
GDP-mannose + D-Glycerate <=> GDP + 2-O-(alpha-D-Mannosyl)-D-glycerate (R09666, EC 2.4.1.269)
Protein N(pi)-phospho-L-histidine + 2-O-(alpha-D-Mannosyl)-D-glycerate <=> Protein histidine + 2-O-(6-Phospho-alpha-mannosyl)-D-glycerate (R11169, EC 2.7.1.195)
2-O-(alpha-D-Mannosyl)-D-glycerate + H2O <=> D-Mannose + D-Glycerate (R12095, EC 3.2.1.170)

[Pathways]
Fructose and mannose metabolism (map00051)
Metabolic pathways (map01100)
Phosphotransferase system (PTS) (map02060)

[Cross-references]
PubChem: 13711
ChEBI: 15847
PDB-CCD: 2M8[PDBj]
J-GLOBAL: J2.662.226C
